Purine metabolism in Levilactobacillus brevis
Subsystem of Ankrah2021 - Genome scale metabolic model of Drosophila gut microbe Lactobacillus brevis (BioModels MODEL2002040005), a genome-scale metabolic model of Levilactobacillus brevis. It holds 33 reactions and 23 genes.

- ATP + Deoxyadenosine => ADP + dAMP + H+ in the cytoplasm. Deoxyadenosine kinase (EC 2.7.1.76, 2.7.1.113), encoded by LbDm2_1269 or LbDm2_2734.
- ATP + dAMP <=> ADP + dADP in the cytoplasm. Deoxyadenylate kinase (EC 2.7.4.3, 2.7.4.13, 2.7.4.11), encoded by LbDm2_2700 or LbDm2_1649 or LbDm2_1489.
- ATP + Deoxyguanosine => ADP + dGMP + H+ in the cytoplasm. Deoxyguanosine kinase (EC 2.7.1.76, 2.7.1.113), encoded by LbDm2_1269 or LbDm2_2734.
- 3',5'-Cyclic dAMP + H2O => dAMP + H+ in the cytoplasm. 3  5  cyclic nucleotide phosphodiesterase (EC 3.1.4.17), encoded by LbDm2_1621.
- 3',5'-Cyclic IMP + H2O => H+ + IMP in the cytoplasm. 3  5  cyclic nucleotide phosphodiesterase (EC 3.1.4.17), encoded by LbDm2_1621.
- 3',5'-Cyclic CMP + H2O => CMP + H+ in the cytoplasm. 3  5  cyclic nucleotide phosphodiesterase (EC 3.1.4.17), encoded by LbDm2_1621.
- Guanosine + H2O => Guanine + D-Ribose in the cytoplasm. PNS2 (EC 3.2.2.1), encoded by LbDm2_1622 or LbDm2_1371 or LbDm2_1371.
- Guanine + 5-Phospho-alpha-D-ribose 1-diphosphate => GMP + Diphosphate in the cytoplasm. Guanine phosphoribosyltransferase (EC 2.4.2.8), encoded by LbDm2_2381.
- GMP + 2 H+ + NADPH => IMP + NADP+ + Ammonium in the cytoplasm. GMP reductase (EC 1.7.1.7), encoded by LbDm2_1113.
- Guanine + H2O + H+ => Ammonium + Xanthine in the cytoplasm. Guanine deaminase (EC 3.5.4.3), encoded by LbDm2_0408 or LbDm2_1054.
- 5-Phospho-alpha-D-ribose 1-diphosphate + Xanthine => Diphosphate + Xanthosine 5-phosphate in the cytoplasm. Xanthine phosphoribosyltransferase (EC 2.4.2.22), encoded by LbDm2_0813.
- Phosphate + Xanthosine <=> alpha-D-Ribose 1-phosphate + Xanthine in the cytoplasm. Purine-nucleoside phosphorylase (Xanthosine) (EC 2.4.2.1, 2.4.2.-), encoded by no_DmCS_equivalent.
- Adenosine + Phosphate <=> Adenine + alpha-D-Ribose 1-phosphate in the cytoplasm. Purine-nucleoside phosphorylase (Adenosine) (EC 2.4.2.1), encoded by no_DmCS_equivalent.
- Deoxyadenosine + Phosphate <=> 2-Deoxy-D-ribose 1-phosphate + Adenine in the cytoplasm. Purine-nucleoside phosphorylase (Deoxyadenosine) (EC 2.4.2.1), encoded by no_DmCS_equivalent.
- Deoxyuridine + Phosphate <=> 2-Deoxy-D-ribose 1-phosphate + Uracil in the cytoplasm. Deoxyuridine phosphorylase (EC 2.4.2.1, 2.4.2.3, 2.4.2.2, 2.4.2.4), encoded by LbDm2_0850 or LbDm2_0852.
- Deoxyguanosine + Phosphate <=> 2-Deoxy-D-ribose 1-phosphate + Guanine in the cytoplasm. Purine-nucleoside phosphorylase (Deoxyguanosine) (EC 2.4.2.1, 2.4.2.4), encoded by no_DmCS_equivalent.
- Deoxyinosine + Phosphate <=> 2-Deoxy-D-ribose 1-phosphate + Hypoxanthine in the cytoplasm. Purine-nucleoside phosphorylase (Deoxyinosine) (EC 2.4.2.1, 2.4.2.4), encoded by no_DmCS_equivalent.
- Hypoxanthine + 5-Phospho-alpha-D-ribose 1-diphosphate => IMP + Diphosphate in the cytoplasm. Hypoxanthine phosphoribosyltransferase (Hypoxanthine) (EC 2.4.2.8), encoded by LbDm2_2381.
- Inosine + Phosphate <=> Hypoxanthine + alpha-D-Ribose 1-phosphate in the cytoplasm. Purine-nucleoside phosphorylase (Inosine) (EC 2.4.2.1, 2.4.2.15), encoded by no_DmCS_equivalent.
- Guanosine + Phosphate <=> Guanine + alpha-D-Ribose 1-phosphate in the cytoplasm. Purine-nucleoside phosphorylase (Guanosine) (EC 2.4.2.1, 2.4.2.15), encoded by no_DmCS_equivalent.
- ATP + Reduced thioredoxin => dATP + H2O + Oxidized thioredoxin in the cytoplasm. Ribonucleoside triphosphate reductase  ATP (EC 1.17.4.2), encoded by LbDm2_1452.
- GTP + Reduced thioredoxin => dGTP + H2O + Oxidized thioredoxin in the cytoplasm. Ribonucleoside triphosphate reductase  GTP (EC 1.17.4.2), encoded by LbDm2_1452.
- ATP + IDP <=> ADP + ITP in the cytoplasm. Nucleoside diphosphate kinase  ATPIDP (EC 2.7.4.6), encoded by LbDm2_0015.
- ATP + GTP => AMP + Guanosine 3-diphosphate 5-triphosphate + H+ in the cytoplasm. GTP diphosphokinase (EC 2.7.6.5), encoded by LbDm2_0979 or LbDm2_2616 or LbDm2_0069.
- ADPribose + H2O => AMP + 2 H+ + alpha-D-Ribose 5-phosphate in the cytoplasm. ADPribose diphosphatase (EC 3.6.1.13), encoded by LbDm2_2582 or LbDm2_0206 or LbDm2_2582.
- cAMP + H2O => AMP + H+ in the cytoplasm. 3',5'-cyclic-nucleotide phosphodiesterase (EC 3.1.4.17), encoded by LbDm2_1621.
- 3',5'-Cyclic GMP + H2O => GMP + H+ in the cytoplasm. 3',5'-cyclic-nucleotide phosphodiesterase (EC 3.1.4.17), encoded by LbDm2_1621.
- Adenosine + H2O + H+ => Inosine + Ammonium in the cytoplasm. Adenosine deaminase (EC 3.5.4.4), encoded by LbDm2_1054.
- H2O + Inosine => Hypoxanthine + D-Ribose in the cytoplasm. Inosine hydrolase (EC 3.2.2.1), encoded by LbDm2_1622 or LbDm2_1371 or LbDm2_1371.
- Deoxyadenosine + H2O + H+ => Deoxyinosine + Ammonium in the cytoplasm. Deoxyadenosine deaminase (EC 3.5.4.4), encoded by LbDm2_1054.
- ATP + Deoxyinosine => ADP + dIMP in the cytoplasm. Deoxyinosine kinase, encoded by LbDm2_2734 or LbDm2_1269.
- H2O + Xanthosine => D-Ribose + Xanthine in the cytoplasm. Xanthosine hydrolase (EC 3.2.2.1), encoded by LbDm2_1622 or LbDm2_1371 or LbDm2_1371.
- Adenosine + H2O => Adenine + D-Ribose in the cytoplasm. Adenosine hydrolase (EC 3.2.2.1), encoded by LbDm2_1622 or LbDm2_1371 or LbDm2_1371.